sodium arsenite (part 1 of 66)
Homo sapiens, Comparative Toxicogenomics Database, MeSH C017947

Sodium arsenite results in increased expression of mRNA:
- PZP2P, AADAC, AAK1, AAMDC, AATBC, ABCA13, ABCA5, ABCC9, ABCD1, ABHD3, ABHD4, ABHD5, ABHD8, ABI1, ABI2, ABLIM3, ACAP2, ACBD3, ACOX1, ACP7, ACSL5, ACTBP2, ACTC1, ACTG1, ACTL7A, ACTN1, ACTN2, ACTR10, ACTR3, ACTR6, ACYP2, ADAM17, ADAM19, ADAM20, ADAM21, ADAMTS1, ADAMTS12, ADAMTSL5, ADGRB1, ADGRB3, ADGRE4P, ADGRF4, ADGRG4, ADIPOR1, ADM, ADM2, ADNP2, ADPGK-AS1, ADTRP, AEBP2, AFF1, AFF4, AFP, AGBL5-AS1, AGFG1, AGMO, AGO3, AGPAT2, AGXT, AHCYL1, AHNAK2, AICDA, AIDA, AIP, AJUBA, AK9, AKAP12, AKAP17A, AKAP6, AKAP8L, AKIRIN1, AKIRIN2, AKR1C5P, AKR1C6P, AKR1C7P, AKT1S1, AKT3, AKTIP, ALDH1L2, ALG11, ALG14-AS1, ALG1L15P, ALOX5AP, ALOXE3, ALPK1, ALPK3, ALPL, ALS2, ALS2CL, AMFR, AMIGO2, AMMECR1L, AMZ1, ANGPT4, ANGPTL4, ANKAR, ANKFN1, ANKH, ANKIB1, ANKMY2, ANKRA2, ANKRD12, ANKRD20A9P, ANKRD22, ANKRD26P1, ANKRD30B, ANKRD31, ANKRD42, ANKRD52, ANKS4B, ANO10, ANTXR2, ANXA10, ANXA2P2, ANXA5, AOAH, AOX1, AP1G1, AP1S2, AP2A2, AP3D1, AP3M1, AP4E1, AP5Z1, APBA3, APC2, APLP2, APOL2, APPBP2, APPL2, AQP3, AQP9, ARAP2, ARC, ARCN1, ARF4, ARFGAP1, ARFGAP3, ARFGEF1, ARFGEF3, ARHGAP12, ARHGAP26, ARHGAP27, ARHGAP31, ARHGAP42, ARHGAP45, ARHGAP5, ARHGAP9, ARHGEF12, ARHGEF18 (PMID 38568856)
- ARHGEF26, ARHGEF26-AS1, ARHGEF28, ARHGEF40, ARHGEF7, ARID1A, ARID1B, ARID3A, ARID3B, ARIH1, ARIH2OS, ARL1, ARL14EPL, ARL17B, ARL5B, ARL8A, ARL8B, ARMC5, ARMCX3, ARMCX5-GPRASP2, ARMH1, BMAL2, ARPC3, ARPC5L, ARRDC4, ARSL, ASAH1, ASAP2, ASB1, ASB15, ASB3, ASCC2, ASGR1, ASH1L, ASIC4, ASPH, ASPSCR1, ASXL2, ATE1, ATE1OSP, ATF6, ATF7IP, ATG12, ATG13, ATG14, ATG2A, ATG4A, ATG4B, ATG4D, ATG9A, ATN1, ATOSB, ATP13A3, ATP13A4-AS1, ATP1A2, ATP1A4, ATP1B1, ATP1B2, ATP2B4, ATP2C1, ATP5F1E, ATP6AP1, ATP6AP2, ATP6V0A2, ATP6V0D2, SPMIP1, ATP6V1H, ATP7A, ATP8A1, ATP8A2, ATP9A, ATP9B, ATRN, ATRNL1, ATXN1, ATXN2L, ATXN3, ATXN7, ATXN7L1, AVL9, AZIN1, B3GALNT1P1, B3GNT2, B3GNT8, BAALC-AS1, BACH1, BACH2, BAG6, BAHD1, BAIAP2, BARX1, BASP1, BATF3, BBS12, BCAP31, BCAR1, BCAS2, BCAS3, BCAT1, BCL10, BCL2L2, BCL6B, BCL9L, BCOR, BDNF-AS, BEND7, BEST2, BEST4, BEX2, BEX4, BFAR, BICD1, BICDL2, BICRA, BLACE, BLOC1S2, BLOC1S6, BLZF1, BMP6, BMS1P10, BNIP1, BNIP2, BOD1L1, BRAF, BRAP, BRD10, BRD2, BRD4, BRD7P1, BRD7P6, BRF2, BRI3, BROX, BRPF1, BRPF3, BRS3, BRWD1, BSDC1, BTAF1, BTBD10, BTBD19, BTBD8, BTBD9, BTG1, BTG3, BTLA, BTNL8, BTNL9, BTRC, BUD31 (PMID 38568856)
- BZW1, C10orf88, C11orf24, C11orf58, C11orf96, FERRY3, SPRING1, C13orf42, HAPSTR1, C18orf54, C19orf38, C1orf198, C1orf52, C1orf54, C21orf91, C2orf42, C3orf38, ZP3RP, C4orf54, C5AR1, RIMOC1, C6orf62, SPMIP4, C8G, C9orf50, C9orf85, CA8, CABP4, CACFD1, CACNA1C, CACNA1D, CACNA1E, CACNA1G, CACNB4, CACTIN, CACUL1, CACYBP, CACYBPP2, CADM1, CALCOCO1, CALCOCO2, CALM1, CALML6, CALR, CALU, CAMSAP2, CAMTA2, CAP1, CAP2, CAPN15, CAPN8, CAPRIN2, CAPZB, CARD6, CARS1, GOLM2, CASK, CASKIN1, CASP4, CASQ1, CASZ1, CAVIN1, CBARP, CBFA2T2, CBL, CBS, CBX4, CBX6, CBX7, CC2D1A, CCDC102A, CCDC122, CCDC126, CCDC141, CCDC142, CCDC144NL, CCDC149, CCDC154, CCDC166, CCDC174, CCDC183-AS1, CCDC186, CCDC194, CCDC22, CCDC28A, CCDC30, CCDC32, CCDC38, CCDC50, CCDC59, CCDC60, CCDC71L, CCDC77, CCDC80, CCDC82, CCDC85B, CCDC90B, CCDC91, CCDC93, CFAP184, CCK, CCL18, CCL26, CCM2L, CCN1, CCND2-AS1, CCNDBP1, CCNI, CCNK, CCNL1, CCNT2, CCNT2-AS1, CCR2, CCSAP, CCSER2, CCZ1, CCZ1B, CD163L1, CD164, CD200R1, CD22, CD247, CD2BP2, CD300C, CD300LB, CD4, CD40, CD55, CD63, CDC14A, CDC34, CDC37, CDC42BPA, CDC42BPB, CDC42EP1, CDC42SE1, CDC73, CDH22, CDIP1, CDK11B, CDK13, CDK17, CDK19, CDK5RAP2, CDK6, CDK7, CDK8, CDKAL1, CDKL2, CDKN1C (PMID 38568856)
- CDKN2AIP, CEACAM1, CEACAMP10, CEBPA, CEBPB-AS1, CEBPG, CECR2, CELF1, CELP, CEMIP2, CENPB, CENPBD1P, CENPN, CENPNP1, CEP104, CEP112, CEP120, CEP131, CEP57, CERKL, CERS5, CERS6, CERT1, CES1, CES1P1, CES1P2, CES2, CES3, CETP, CFAP20, CFAP36, CFAP43, CFAP70, CFHR1, CFL2, CGB5, CGRRF1, CHAT, CHD2, CHGA, CHIC2, CHKA, CHM, CHMP2B, CHMP4C, CHMP5, CHORDC1, CHPF2, CHRM3-AS2, CHRNA2, CHRNA4, CHRNA7, CHROMR, CHST11, CIAO2B, CIDECP1, CILP, CIRBP, CIROZ, CIRSR, CKM, CKMT2-AS1, CLCC1, CLCN5, CLCN7, CLDN1, CLDN12, CLDN15, CLDN2, CLDN6, CLDND1, CLEC12B, CLEC16A, CLEC18B, CLEC2B, CLEC5A, CLEC9A, CLGN, CLIC4, CLIC4P2, CLINT1, CLIP1, CLIP2, CLNS1AP1, CLTA, CLTB, CLTC, CLTCL1, CMIP, CMTM2, CMTM3, CNEP1R1, CNGB3, CNIH1, CNKSR1, CNN3, CNNM4, CNOT4, CNOT6L, CNPPD1, CNST, CNTN4, CNTN5, CNTN6, COA8, COG1, COG5, COG6, COL11A2, COL21A1, COL24A1, COL6A2, COL7A1, COL8A1, COLEC12, COMMD10, COMMD3-BMI1, COMMD9, COP1, COPA, COPB1, COPB2, COPE, COPG1, COQ10B, CORO2B, COX19, COX7A2L, COX8C, COXFA4L2, COXFA4L3, CPA6, CPB2, CPD, CPE, CPEB1, CPEB2, CPEB3, CPEB4, CPNE4, CPNE5, CPNE6, CPNE9, CPQ, CPXM2, CRABP2, CRB1, CRB3, CRCP, CRCT1 (PMID 38568856)
- CREB3L2, CREB5, CREBBP, CREBL2, CREBRF, CRHR2, CRIPT, CRISPLD2, CRK, CRTC2, CRYBB2, CRYL1, CRYM, CSF2RB, CSGALNACT2, CSNK1A1, CSRNP1, CSRNP2, CSRP1, CSRP2, CST6, CSTA, CT45A11P, CT45A5, CTBS, CTDP1, CTIF, CTNNA1, CTNNA2, CTNNA3, CTNS, CTSA, CTSL, CTSO, CTSS, CTTNBP2NL, CUBN, CUL3, CUL7, CUX1, CWC25, CWC27, CWF19L2, CXADRP3, CXCL16, CXCL5, CXXC1, CYB561D2, CYB5R1, CYCSP5, CYLD, CYP20A1, CYP39A1, CYP4F3, CYSTM1, CYTH2, CYTH3, CYTOR, CYYR1-AS1, DAB2, DACT3-AS1, DAD1, DAND5, DAP, DAP3, DAP3P1, DAPK3, DAPP1, DAZAP1, DBN1, DCAF5, DCDC2C, DCHS2, DCLK2, DCP1A, DCP2, DCSTAMP, DCT, DCTN4, DCTN5, DCTN6, DDA1, DDC, DDHD1, DDIT4L, DDRGK1, DDX10P1, DDX3X, DDX43, DDX5, DDX6, DDX60L, DEDD2, DEF8, DELEC1, DENND1B, DENND1C, DENND2A, DENND2C, DENND5A, DENND5B, DERL1, DES, DESI2, DGKA, DGKB, DGKD, DGKH, DGKI, DHDDS, DHDH, DHH, DHRS7, DHX29, DHX38, DIP2A, DIP2B, DIRAS3, DIRC3-AS1, DISP3, DLC1, DLG1, DLGAP1, DLGAP1-AS2, DLL1, DLL4, DMAP1, DMBX1, DMGDH, DMPK, DMTF1, DMWD, DMXL1, DNAAF9, DNAH1, DNAH12, DNAH17, DNAH3, DNAI1, DNAI2, DNAJA1, DNAJB11, DNAJB14, DNAJB2, DNAJB6, DNAJC1, DNAJC10, DNAJC25, DNAJC3, DNASE1 (PMID 38568856)
- DNASE1L3, DNASE2, DNM2, DNTTIP1, DOCK6, DOHH, DPEP2, DPF2, DPH3, DPPA2P2, DPYSL5, DRAP1, DRC7, DRC8, DRC9, DSCAM, DSTYK, DTWD2, DUSP13B, DUSP14, DUSP3, DUSP8, DVL3, DYNAP, DYNC1H1, DYNC1LI1, DYNC1LI2, DYNLT3, DYRK1A, DYRK1B, DYRK3, DYSF, E2F6, EAF1, EAF2, EBLN3P, ECE2, ECM2, EDC3, EDF1, EEF1A1P11, EEF1A1P9, EEF2, EFCAB13, EFHD1, EFL1, EFNA2, EGF, EGR4, EHBP1L1, EID3, EIF1, EIF1AD, EIF1B, EIF1B-AS1, EIF1P3, EIF1P5, EIF1P6, EIF2AK2, EIF2AK3-DT, EIF2S2, EIF3A, EIF4A2, EIF4E3, EIF4EBP1, EIF5, EIF5A2, ELDR, ELF4, ELL, ELL2, ELMO1, ELN, ELOBP2, ELOC, ELOVL7, EMC1-AS1, EMC3, EMC4, EMC7, EMILIN2, ENDOV, ENKUR, ENO2, EOLA2, EP300, EP400, EPB41L1, EPB41L2, EPB41L5, EPC1, EPG5, EPHA6, EPHB2, EPN1, EPRS1, EPS8, EPS8L1, ERBIN, ERC1, ERC2, ERCC1, ERF, ERFL, ERG, ERGIC2, ERICH1, ERICH2, ERICH3, ERLEC1, ERO1B, ERP29, ERP44, ERRFI1, ERVE-1, ERVK13-1, ESPN, ESRP1, ETV3, ETV3L, ETV5, ETV7, EVI5, EVI5L, EXOC3L2, EXOC6B, EXOC7, EXOC8, EXOSC1, EZH2, EZR, F13B, FADS3, FAF2, FAHD2CP, EEIG1, FAM107B, FAM110C, FAM114A1, FAM117A, FAM120A, FAM120AOS, FAM120B, FAM135A, FAM13B, FAM153A, FAM153CP, NALF1, CIMIP2A, FAM168B (PMID 38568856)
- ARB2BP, FAM177A1, FAM182B, ENTREP1, ATOSA, FAM219A, FAM222A, FAM241B, FAM27C, FAM32A, FAM50A, FAM53C, SACK1G, FAM8A1, FAM91A1, FANCD2OS, FARP1, FATE1, FBLIM1, FBRS, FBXL12, FBXL13, FBXL19-AS1, FBXL7, FBXO10, FBXO2, FBXO28, FBXO30, FBXO38, FBXO39, FBXO42, FBXO8, FBXW10, FBXW4, FBXW7, FCGR1CP, FCGR3A, FCHO2, FCHSD1, FCRL3, FCRLA, FEM1C, FER1L6, FERMT2, FERMT3, FEV, FEZ2, FGD1, FGD4, FGF12, FGF13, FGF18, FGF21, FGFR1OP2, FGGY, FHIP2A, FHL2, FHL3, FIBCD1, FIBIN, FICD, FIG4, FILIP1, FKBP15, FKBP1A, FKBP8, FKBP9, FKBP9P1, FKRP, FLCN, FLII, FLNA, FLRT2, FLT4, FLYWCH1, FMN1, FMN2, FMO1, FMO2, FMO4, FNBP1, FNDC3A, FNDC4, FNIP1, FNIP2, FNTA, FOCAD, FOLR3, CEP20, FOXA3, FOXG1-AS1, FOXJ1, FOXO3, FRG2, FRG2B, FRG2C, FRMPD1, FRS2, FSIP1, FSIP2, FSTL3, FSTL4, FTCD, FTH1P10, FTH1P11, FTH1P12, FTH1P16, FTH1P2, FTH1P20, FTH1P23, FTH1P25, FTH1P3, FTH1P5, FTH1P7, FTLP12, FTLP2, FTX, FUS, FUT1, FXR1, FXR2, FXYD5, FZD7, G0S2, GAB2, GABARAPL1, GABARAPL2, GABPB1, GABRG3, GAK, GALNT10, GALNT13, GAPDHP1, GAPDHP14, GARS1, GARS1-DT, GAST, GATA2, GBA1, GBA3, GBE1, GBF1, GBP3, GCC1, GCC2, GCH1, GCNA, GCNT3, GDAP1L1, GDAP2 (PMID 38568856)
- GDI1, GDPD5, GEMIN8P4, GET3, GFAP, GFM2, GFPT1, GFRA3, GGCX, GGNBP2, GGPS1, GGT1, GHITM, GHRHR, GIMAP8, GIPC1, GIPR, GJA4, GK, GKAP1, GLDN, GLI1, GLIPR1, GLIS2, GLIS3-AS1, GLMP, GLP2R, GLRX2, GLTP, GLYR1, GMIP, GNA13, GNAI3, GNAQ, GNAS, GNAT2, GNB2, GNG4, GNG7, GNL1, GNPTG, GNS, GOLGA2, GOLGA3, GOLGA4, GOLGA5, GOLGA6L9, GOLGA7, GOLGA8B, GOLGB1, GOLPH3, GOLPH3L, GOLT1B, GON4L, GORAB, GORASP2, GOSR2, GOT1, GPANK1, GPATCH2, GPATCH2L, GPBP1, GPC2, GPKOW, CMKLR2, GPR107, GPR137B, GPR137C, GPR176, GPR22, GPR4, GPHRA, GPRASP2, GPRIN1, GPSM1, GPSM3, GPT2, GPX8, GRAP2, TAMALIN, GRB10, GREM1, GRHL1, GRIA3, GRID2, GRIK2, GRIK5, GRIN2D, GRIN3B, GRIP2, GRM1, GRM4, GRM8, GRN, GRPEL2, GSC, GSDME, GSK3B, GSKIP, GSN, GSTA9P, GSTZ1, GTF2A1, GTF2B, GTF2F1, GTF2H1, GTF2IP13, GTF3C3, GTPBP2, GTSF1L, GUCA1B, GUCY1B1, GUCY2C, GUCY2EP, GXYLT1P6, GZF1, H1-2, H2AC1, H2BC1, H2BC4, H2BC8, H2BP2, H3-4, H3P26, H4C8, H4C9, H4P1, HABP4, HAS1, HAVCR2, HAX1, HBA2, HBP1, HBS1L, HCCS, HCG18, HCG20, HCN2, HDAC5, HDGFL2, HDGFL3, HDLBP, HEBP1, HEBP2, HECA, HECTD2, HECTD3, HELQ, HEPACAM2, HERC2P4 (PMID 38568856)
- HES6, HEXA, HEXIM1, HEY2, HGS, HHAT, HHATL, HIC1, HID1, HIF1AN, HINT3, HIP1R, HIPK1, HIPK2, HIPK3, HKDC1, HLA-A, HLA-B, HLA-C, HLA-DOA, HLA-E, HLA-F-AS1, HLA-K, HLA-L, HLA-V, HM13, HMBOX1, HMCN1, HMGA1, HMGA2, HMGA2-AS1, HMGB3P17, HMGCL, HMGXB3, HNF1A, HNRNPA0, HNRNPCP4, HNRNPLL, HNRNPU, HOMER3, HOXB9, HOXC13-AS, HPD, HPS1, HPX, HRG, HS1BP3, HS3ST2, HS3ST3A1, HSBP1L1, HSCB, HSD11B1, HSD11B1-AS1, HSD17B12, HSD17B14, HSP90AA2P, HSP90AB3P, HSPA13, HSPA5P1, HSPA7, HSPB8, HSPBAP1, HSPH1, HULC, HUS1, HVCN1, HYCC2, HYDIN, ICAM5, IER5, IFFO1, IFFO2, IFI35, IFI44, IFIT3, IFNAR1, IFRD1, IFT20, IFT27, IFT46, IGBP1, IGBP1P1, IGF2-AS, IGF2R, IGFBP7, IGHA1, IGHE, IGHMBP2, IGHV2OR16-5, IK, IL13RA2, IL17RA, IL21-AS1, IL24, IL2RG, IL31, IL32, IL36A, IL36B, IL6ST, ILDR2, ILRUN, ING2, INHCAP, INO80-AS1, INO80D, INPPL1, INSC, INTS4P1, INTS6, IQCB1, IQCF6, IQCM, IQCN, IQGAP1, IQSEC1, IRF2BP1, IRF7, IRGM, IRGQ, IRS2, ISCA1P4, ISCU, ITCH, ITGA7, ITGB1-DT, ITGB3, ITLN1, ITM2B, ITM2C, ITPKC, ITPR1, ITPRID2, ITSN2, IZUMO1, JAK1, JCHAIN, JMJD1C, JMY, JOSD1, JSRP1, KANK2, KANSL1, KANSL1L, KAT6B, KATNA1, KATNAL1, KATNBL1, KAZN-AS1, KBTBD11 (PMID 38568856)
- KBTBD12, KCMF1, KCNAB1, KCNG1, KCNJ12, KCNK1, KCNK3, KCNMB3, KCNN1, KCNN3, KCNQ1DN, KCNQ1OT1, KCNU1, KCP, KCTD10, KCTD11, KCTD5, KDELR2, KDELR3, KDM2A, KDM3A, KDM4B, KDM4C, KDM5A, KDM5B, KDM5C, KDM6A, KDM6B, KDM7A, KEAP1, KHNYN, KIAA0040, KIAA0232, KIAA0319, KIAA0753, BLTP1, KIAA1191, KIAA1586, KIDINS220, KIF13B, KIF1A, KIF1B, KIF1C, KIF21B, KIF26B, KIF3C, KIF5A, KIF5B, KIRREL2, KITLG, KIZ, KLC1, KLC2, KLC3, KLF10, KLF16, KLF2, KLF4, KLHDC10, KLHDC7B, KLHDC8B, KLHL11, KLHL15, KLHL21, KLHL24, KLHL26, KLHL28, KLHL30-AS1, KLHL35, KLKP1, KMT2A, KMT2C, KMT2D, KMT5A, KMT5B, KPNA1, KPNA4, KPNA5, KPRP, KRABD4, KRCC1, KRT18P3, KRT18P59, KRT23, KRT33B, KRT34, KRTAP2-3, KRTAP4-2, KTN1, L1TD1, L3MBTL2-AS1, LACC1, LACTB, LAMA3, LAMB2, LAMB3, LAMC2, LAMP1, LAMTOR3, LANCL2, LAPTM4A, LARP1, LARP4, LARP4P, LASP1, LAT2, LATS2, LBX2-AS1, LCA5, LCA5L, LCAL1, LCE1F, LCE3D, LCEP4, LCK, LCMT1, LCORL, LCP1, LEMD1, LEMD2, LEMD3, LENG1, LEPROTL1, CIMAP2, LGMN, LHFPL3-AS2, LHFPL6, LIMS1, LIN52, LIN54, LIN7A, LINC00113, LINC00174, LINC00243, LINC00365, LINC00366, LINC00370, LINC00393, LINC00513, LINC00518, LINC00520, LINC00536, LINC00564, LINC00571, LINC00595, LINC00607, LINC00616, LINC00620, LINC00630, LINC00632 (PMID 38568856)
- LINC00662, LINC00680, LINC00703, LINC00862, LINC00871, LINC00917, LINC00927, LINC00930, LINC00942, LINC00963, LINC00971, LINC01004, LINC01033, LINC01081, LINC01098, LINC01134, LINC01138, LINC01168, LINC01191, LINC01194, LINC01198, LINC01208, LINC01235, LINC01249, LINC01269, LINC01278, LINC01291, LINC01303, LINC01304, LINC01307, LINC01320, LINC01322, LINC01346, LINC01358, LINC01361, LINC01362, LINC01422, LINC01426, LINC01435, LINC01467, LINC01471, LINC01480, LINC01484, LINC01499, LINC01500, LINC01502, LINC01511, LINC01517, LINC01537, LINC01549, LINC01554, LINC01564, LINC01572, LINC01587, LINC01605, LINC01621, LINC01630, LINC01632, LINC01633, LINC01647, LINC01655, LINC01684, LINC01687, LINC01697, LINC01705, LINC01710, LINC01711, LINC01724, LINC01733, LINC01748, LINC01808, LINC01822, LINC01823, LINC01828, LINC01854, LINC01886, LINC01897, LINC01920, LINC01937, LINC01942, LINC01947, LINC01980, LINC02006, LINC02008, LINC02016, LINC02034, LINC02055, LINC02074, LINC02077, LINC02084, LINC02089, LINC02105, LINC02137, LINC02154, LINC02164, LINC02169, LINC02181, LINC02240, LINC02250, LINC02296, LINC02310, LINC02323, LINC02324, LINC02327, LINC02328, LINC02330, LINC02331, LINC02334, LINC02340, LINC02376, LINC02383, LINC02385, LINC02392, LINC02427, LINC02434, LINC02458, LINC02464, LINC02477, LINC02485, LINC02533, LINC02535, LINC02537, LINC02548, LINC02551, LINC02552, LINC02561, LINC02608, LINC02621, LINC02653, LINC02680, LINC02725, LINC02742, LINC02757, LINC02768, LINC02777, LINC02798, LINC02799, LINC02806, LINC02809, LINC02817, LINC02822, LINC02842, LINC03147, LINC-PINT, LMAN1, LMBR1L, LMBRD1, LMBRD2, LMCD1, LMF2 (PMID 38568856)
- LMO4, LMTK2, LONP1, LONRF1, LONRF3, LPGAT1, LPIN2, LPO, LPP, LRIF1, LRP1, LRP10, LRP12, LRP2BP, LRP6, LRRC25, LRRC37B, LRRC3B, LRRC41, LRRC43, LRRC4C, LRRC53, LRRC59, LRRC8A, LRRD1, LRRFIP2, LSMEM1, LSMEM2, LTN1, LUCAT1, LURAP1L-AS1, LUZP1, LYPLAL1, LYPLAL1-DT, LYRM1, LYST, LYZ, LZTFL1, LZTS2, LZTS3, MACO1, MAEL, MAFA, MAG, MAGEA4-AS1, MAGEB6, MAGEC3, MAGED2, MAGOH, MAL2, MALT1, MAN1A2, MAN2A1, MAN2B1, MAP1B, MAP1LC3B2, MAP1S, MAP2K7, MAP3K11, MAP3K2, MAP3K20-AS1, MAP3K7, MAP3K9, MAP6, MAP7, MAP7D1, MAPK11, MAPK3, MAPK6-DT, MAPK8IP3, MAPKAPK2, MARCHF5, MARCHF6, MARCHF7, MARCKSL1, MARCO, MARF1, MARK1, MARK2P11, MARK4, MARS1, MASP1, MATN4, MB, MBD6, MBNL2, MBOAT2, MCF2L2, MCM8, MCOLN1, MCPH1, MCTP1, MED10, MED13, MED15, MED19, MED21, MED26, MED28, MED8, MEF2A, MEF2D, MEGF9, MEI1, MEP1B, METRNL, METTL25B, METTL4, MEX3B, MFAP2, MFF-DT, MFGE8, MFN1, MFSD1, MFSD11, MGAT5, MGLL, MIA2, MIB1, MIB2, MICAL1, MICAL2, MICALL1, MICB, MICU1, MID2, MIDN, MIEF2, MIER2, MIER3, MIGA1, MILR1, MINDY2, MINDY3, MIOX, MIR100HG, MIR137HG, MIR22HG, MIR3680-2, MIR3929, MIR5689HG, MIR616, MIR6835, MIR7-3HG, MIR8055, MIS12, MKLN1, MKLN1-AS, MKNK2, MKRN1 (PMID 38568856)
- MKRN2, MLC1, MLF1, MLF2, MLXIP, MMADHC, MMGT1, MMP10, MMP19, MMP25, MMUT, MOAP1, MOB3C, MOBP, MON1B, MON2, MORC3, MORC4, MORN4, MOSPD1, MOSPD2, MPC2, MPHOSPH8, MPO, MPP7, MPZ, MPZL3, MR1, MRAS, MRC2, MRNIP, MROH1, MRPS30-DT, MSC-AS1, MSL2, MSR1, MSRB3, MSX1, MT1XP1, MT2P1, MTCH1, MTCYBP3, MTF1, MTF2, MTIF2P1, MTMR10, MTMR14, MTMR6, MTMR7, MTMR9, MTPN, MTRNR2L12, MTTP, MTUS2, MUC20, MUC5AC, MUS81, MYDGF, MYH7, MYH9, MYL12A, MYL12B, MYL4, MYL6, MYL9, MYLIP, MYLK, MYNN, MYO5A, MYO5B, MYO7B, MYO9B, MYOM1, MYPOP, MYRFL, MZF1, N4BP2, N4BP2L2, NAA30, NAB2, NAGK, NAIF1, NAMPT, NAPA, NAPB, NAPG, NARS1, NAV2, NBAS, NBEA, NBEAP1, NBL1, NBPF10, NBPF14, NBPF17P, NBPF20, NBPF21P, NBPF25P, NBPF26, NBR1, NBR2, NCKAP1, NCOA1, NCOA2, NCOA4, NCOR2, NDEL1, NDFIP1, NDUFA12, NDUFA13, NDUFA5P6, NEAT1, NECAB2, NECAB3, NECAP1, NECAP2, NECTIN2, NEDD4, NEFM, NEURL1, NEUROG1, NEUROG2, NFAT5, NFATC2, NFATC2IP, NFE2L3P1, NFE4, NFIA-AS2, NFIX, NFKBIB, NFKBIL1, NGF, NGFR, NGLY1, NHLH1, NHSL1, NIBAN1, NIBAN2, NIN, NIPA1, NIPAL2, NKAP, NKIRAS1, NKIRAS2, NKX2-8, NKX3-1, NKX6-1, NLGN3, NLRC4, NLRP1 (PMID 38568856)
- NLRP10, NLRP3, NME7, NMNAT2, NMRAL2P, NMRK1, NMRK2, NOP14-AS1, NOP53, NOS2, NOSIP, NPC1, NPHP3-AS1, NPHS1, NPIPB2, NPIPP1, NPPC, NR1D1, NR1D2, NR1H2, NR2F1-AS1, NRBF2, NRBP1, NRDC, NRDE2, NRG3, NRIP3, NRL, NRSN2-AS1, NRXN3, NSD3, NSFL1C, NSG2, NSMCE2, NT5DC3, NT5E, NTAN1, NTN4, NTNG1, NTRK1, NTS, NUCB2, NUFIP2, NUMB, NUMBL, NUP210L, NUP58, NUPR1, NUS1, NXF1, NXT2, OAZ1, OBSCN, OBSCN-AS1, OCIAD2, OCRL, ODAPH, CIMAP1A, ODR4, OGA, OGFR, OGT, OLAH, OLFM2, OLFML2A, OR10A5, OR2A20P, OR2A9P, OR2AT4, OR2S1P, OR2W6P, OR51Q1, OR6M2P, OR7E94P, OR8A2P, ORMDL2, ORMDL3, OS9, OSBP, OSBPL2, OSBPL3, OSBPL6, OSBPL8, OSCAR, OSER1, OSGIN2, OSTM1, OTOA, OTOGL, OTOP2, OTUD1, OTUD3, OTUD5, OTUD6B-AS1, OTUD7B, OVAAL, OVCH1, OXR1, P2RY6, P4HA3, PABPC1L, PACC1, PACS1, PAEP, PAIP2, PAK4, PALLD, PANK2, PANX1, PAPPA2, PAPSS2, PAQR3, PARD3, PARD6G-AS1, PARP11, PARP14, PARP16, PARP2, PARP3, PART1, PARVA, PAX8-AS1, PCA3, PCDH12, PCDH19, PCDH8, PCDHA11, PCDHA12, PCDHA7, PCDHA9, PCGF5, PCK1, PCK2, PCMT1, PCMTD1, PCP4L1, PDCD6IP, PDCL, PDE11A, PDE3B, PDE4DIP, PDE6B, PDE8A, PDGFB, PDLIM3, PDLIM5, PDLIM7, PDPK1, PDPK2P, PDRG1 (PMID 38568856)
- PDXDC1, PDZD11, PDZD4, PEA15, PEAK1, PEAK3, PEAR1, PECR, PEG10, PELI1, PELI2, PELO, PELP1, PEPD, PER3, PEX16, PFDN2, PFKFB2, PGBD5, PGGT1B, PGM2L1, PGRMC2, PHETA1, PHF1, PHF13, PHF20L1, PHF23, PHF24, PHF8, PHGDH, PHIP, PHKG1, PHLDA3, PHLDB3, PHYH, PHYKPL, PI4K2A, PIAS2, PICALM, PIGA, PIK3C2A, PINK1, PIP4K2C, PIP4P1, PIP4P2, PITHD1, PJA1, PJA2, PKD1, PKD1L1, PKD1L3, PKD1P6, PKIB, PKN1, PKN2-AS1, PKNOX1, PKNOX2, PLA2G4C, PLAC1, PLAC4, PLAG1, PLB1, PLBD1, PLCB1, PLCG2, PLCH2, PLD3, PLD5, PLEKHA3, PLEKHA3P1, PLEKHB2, PLEKHF1, PLEKHF2, PLEKHG1, PLEKHG4, PLEKHM1, PLEKHM2, PLEKHM3, PLEKHN1, PLEKHO2, PLIN2, PLIN4, PLIN5, PLK3, PLK5, PLPP1, PLPP5, PLPPR2, PLRG1, PLTP, PLVAP, PLXDC1, PLXNA2, PLXNA3, PMFBP1, PMM1, PNKP, PNLDC1, PNLIPRP3, PNOC, PNPLA1, PNPLA2, PNPLA6, PNPLA8, PNRC1, POC1B, POFUT2, POLK, POLR2A, POLR2C, POLR3C, POM121, POM121C, POPDC1, POTEC, POU2F1, POU3F1, POU5F1P6, PPARA, PPARD, PPARGC1A, PPDPF, PPFIA1, PPIL4, PPM1A, PPM1B, PPM1D, PPP1R10, PPP1R11, PPP1R12A, PPP1R12C, PPP1R13B, PPP1R13L, PPP1R15B, PPP1R1C, PPP1R2, PPP1R37, PPP1R3C, PPP1R3F, PPP1R9A-AS1, PPP2CB, PPP2R3A, PPP2R3C, PPP2R5A, PPP2R5B, PPP2R5E, PPP3CC, PPP3R1, PPP4R3B, PPP6C (PMID 38568856)
- PPP6R1, PPP6R2, PPY, PRAME, PRDM6, PRDX5, PREPL, PRKAA2, PRKAB1, PRKAB2, PRKACB, PRKD2, PROS1, PROSER2, PRPF6, PRPH, PRR12, PRR13, PRR20G, PRR9, PRRC1, PRSS35, PRSS8, PRUNE2, PSAP, PSAT1P1, PSG1, PSG11, PSG6, PSMB7, PSMC1, PSMC2, PSMC6, PSMD12, PSMD14, PSMD6, PSME4, PSORS1C1, PSPH, PSTK, PTAR1, PTEN, PTENP1, PTER, PTGER1, PTGER3, PTGR1, PTHLH, PTMS, PTOV1, PTP4A2, PTPDC1, PTPN1, PTPN12, PTPN21, PTPN23, PTPN7, PTPRH, PTPRM, PTPRR, PTS, PTTG1IP, PURB, PUS1, PXDC1, PXDNL, PXK, PYDC1, PYGM, PYROXD1, QPCT, QRFP, QSOX1, R3HCC1L, RAB11FIP1, RAB11FIP5, RAB18, RAB1A, RAB21, RAB2A, RAB2B, RAB32, RAB3B, RAB3GAP1, RAB3GAP2, RAB3IP, RAB5B, RAB5IF, RAB6A, RAB7A, RAB8B, RABEP2, RABGAP1L, RABL6, RADIL, RAE1, RAI1, RAI14, RAI2, RALA, RALY, RALY-AS1, RANBP17, RANBP9, RAP2C, RAPGEF1, RAPGEF2, RAPH1, RARS2, RASAL2, RASD2, RASGEF1C, RASGRF1, RASIP1, RASSF2, RB1CC1, RBAK, RBBP5, RBCK1, RBM15, RBM22, RBM33, RBM38, RBM42, RBM48, RBPJL, RBPMS, RBSN, RCAN3AS, RCBTB1, RCBTB2, RCHY1, RCN1, RCN3, RCSD1, RECQL, REG3G, RELL2, RELT, REN, RENBP, REPIN1, REPS1, RERE, REST, RET, RETREG2, REXO1, RFC1, RFPL4A (PMID 38568856)
- RFPL4AL1, RFTN1, RFX1, RGS16, RGS3, RGS4, RHBDD1, RHBDD2, RHBDD3, RHBDF1, RHBDL3, RHCE, RHEB, RHOB, RHOQ, RHOXF1P3, RIMS3, RING1, RIOK3, RIPK1, RIT1, RLF, RLIM, RMC1, RMND1, RN7SKP80, RN7SL568P, RN7SL672P, RN7SL832P, RN7SL849P, RNASEK, RNASEL, RND1, RNF10, RNF103, RNF103-CHMP3, RNF11, RNF113A, RNF114, RNF115, RNF121, RNF180, RNF181, RNF185, RNF19A, RNF19B, RNF216, RNF217, RNF223, RNF227, RNF24, RNF25, RNF4, RNF44, RNF6, RNFT1, RNMT, RNU1-138P, RNU2-62P, RNU4-36P, RNU6-1060P, RNU6-179P, RNU6-403P, RNU6-514P, RNU6-722P, RNU6-97P, ROBO3, ROCK1, ROCK1P1, ROCK2, RORA, RP1, RPL10P13, RPL10P9, RPL13P2, RPL21P12, RPL23AP41, RPL23AP8, RPL32P26, RPL7P38, RPLP0P2, RPRML, RPS10P7, RPS23P10, RPS26P52, RPS27, RPS27L, RPS29P15, RPS6KA2, RPS6KA2-IT1, RPS6KC1, RPSAP31, RPSAP44, RRAGC, RRBP1, RRN3, RSF1, RSL24D1, RSPH3, RSPRY1, RSRC2, RTCA, RTCB, RTF2, RTL9, RTN3, RTN4, RUBCN, RUBCNL, RUFY2, RUFY3, RUNDC3A, RUNDC3B, RUSC2, RYBP, RYR2, S100A11, S100P, SAFB2, SAMD4A, SAMD4B, SAMD8, SAMD9L, SAMMSON, SAMSN1, SAP130, SAP18, SAP30BP, SAP30L-AS1, SAR1A, SAR1B, SARAF, SARDH, SARS1, SART1, SART3, SAV1, SAXO1, SBDS, SBDSP1, SBF1, SBF2, SBNO2, SC5D, SCAF1, SCAMP4, SCAND2P, SCAPER, SCARA5, SCFD1 (PMID 38568856)
- SCG5, SCGB2A1, SCML1, SCN11A, SCN3B, SCN7A, SCN8A, SCNN1D, SCRIB, SCX, SCYL1, SCYL2, SDAD1P1, SDC4, SDE2, SDHAF2, SDK2, SDR42E1, SDSL, SEC11C, SEC13, SEC14L1, SEC16A, SEC22B, SEC23IP, SEC24A, SEC24D, SEC31A, SEC61A1, SEC61A2, SEC61B, SEC61G, SEC62, SEC63, SECISBP2, SECISBP2L, SEL1L, SELENOK, SELENOM, SELENOS, SEMA4A, SEMA5B, SEMA6A-AS2, SEMA7A, SENP2, SENP5, SENP7, SEPTIN9, SEPTIN9-DT, SERHL, SERINC1, SERINC3, SERP1, SERPINA7, SERPIND1, SERTAD2, SERTM1, SESN3, SETD5, SETD7, SETX, SEZ6L2, SF3A1, SF3A2, SFMBT1, SFSWAP, SFXN5, SGCG, SGK1, SGPL1, SGPP1, SGTB, SH2B3, SH2D2A, SH2D3C, SH2D6, SH3BGRL3, SH3BP4, SH3BP5L, SH3GLB1, SH3KBP1, SH3RF1, SH3TC2, SHANK2, SHISA2, SHISA4, SHISAL1, SIGLEC11, SIGLEC15, SIGLEC17P, SIGLEC9, SIK3, SILC1, SIN3B, SIPA1, SIPA1L1, SIRT6, SIRT7, SIX4, SKI, SKIL, SLAIN2, SLAMF7, SLC12A4, SLC12A6, SLC15A5, SLC16A4, SLC17A5, SLC17A7, SLC17A8, SLC22A1, SLC22A10, SLC22A9, SLC25A16, SLC25A20, SLC25A25, SLC25A38, SLC25A4, SLC25A42, SLC25A53, SLC26A11, SLC26A8, SLC2A12, SLC30A6, SLC30A7, SLC31A1, SLC35D2, SLC35E1, SLC35F3, SLC35F6, SLC36A1, SLC38A1, SLC38A10, SLC38A2, SLC38A6, SLC38A7, SLC39A9, SLC41A1, SLC41A2, SLC43A1, SLC45A4, SLC46A3, SLC49A4, SLC4A1, SLC4A1AP, SLC4A3, SLC4A5, SLC51B, SLC5A10, SLC5A11 (PMID 38568856)
- SLC5A2, SLC66A1, SLC67A1-AS, SLC6A13, SLC6A4, SLC7A11-AS1, SLC7A2, SLC7A5P1, SLC7A6OS, SLC8A2, SLC9A7, SLC9D1, SLCO5A1, SLCO6A1, SLFN11, SLMAP, SLTM, SLU7, SMAGP, SMAP1, SMARCA2, SMARCC2, SMCHD1, SMCO4, SMCR8, SMG1, SMG6, SMIM10L1, SMIM10L2B, SMIM13, SMIM14, SMIM2, SMIM24, SMIM5, SMIM7, SMPD1, SMPD3, SMPX, SMURF1, SNAP23, SNAPC2, SND1, SNHG14, SNIP1, SNORA14B, SNORD63, SNX10, SNX16, SNX19, SNX2, SNX21, SNX24, SNX25, SNX3, SNX31, SNX6, SNX8, SNX9, SOAT1, SOCS1, SOCS7, MTCL2, SOHLH1, SORCS1, SORCS2, SOS2, SOX30, SP100, SP110, SP140, SP140L, SP2, SP4, SPACA3, SPAG9, SPANXA1, SPANXA2, SPANXA2-OT1, SPANXB1, SPANXC, SPANXN1, SPANXN3, SPANXN5, SPART, SPATA31J1, SPATA41, SPATS2, SPCS3, SPDYC, SPECC1, SPEN, SPHK2, SPINDOC, SPIRE1, SPOCD1, SPOCK1, SPOPL, SPPL2A, SPPL3, SPRED1, SPRED2, SPRED3, SPRR2B, SPRR2D, SPRR2E, SPRR2F, SPRR3, SPRY4, SPRY4-AS1, SPSB2, SPTAN1, SPTBN4, SPTY2D1, SPX, SRA1, SRD5A2, SREK1IP1, SRGN, SRP14, SRP54, SRP68, SRPK2, SRPRA, SRSF5, SSC5D, SSR3, SSX1, ST13, ST13P5, ST3GAL1, ST3GAL2, ST6GALNAC3, STAC3, STAM, STAM2, STARD3NL, STAU2, STC2, STEEP1, STIM1, STK10, STK3, STK32B, STK35, STK4, STK40, STMND1, STPG4, STRN, STX11 (PMID 38568856)
- STX16, STX18, STX1A, STX3, STX4, STX5, STXBP1, STXBP2, STXBP5, STXBP5-AS1, SUCO, SULT1A1, SUMO1, SUN3, SUPT5H, SUPT6H, SUPT7L, SURF4, SUSD1, SWAP70, SWI5, SWT1, SYAP1, SYDE1, SYMPK, SYNE1, SYNJ1, SYNRG, SYT14, SYT5, SYT6, SYT7, SYVN1, TAB2, TACC1, TACR3, TAF12, TAF13, TAF3, TAF7, TALDO1, TANGO2, TAOK1, TAOK2, TARS1, TARS3, TATDN2P3, TAX1BP1, TBC1D10A, TBC1D10B, TBC1D12, TBC1D15, TBC1D17, TBC1D20, TBC1D23, TBC1D9, TBL1X, TBPL1, FYRD1, TCEA1, TCEA1P2, TCEAL9, TCP11L1, TDO2, TDP2, TDRD7, TEAD3, TEK, TENT5C, TES, TESK1, TET3, TEX19, TEX26, TEX26-AS1, SPMIP9, TEX54, TFAP2E, TFE3, TFG, TFIP11, TFPT, THAP2, THAP6, THBS1, THEMIS, THEMIS2, THNSL2, THUMPD1, TIE1, TIGD6, TIMM29, TIMP1, TIMP4, TINCR, TIPARP, TJAP1, TJP1, TLE4, TLK1, TLN1, TLN2, TLNRD1, TLR1, TLR10, TLR2, TLR6, TM9SF2, TMBIM1, TMBIM6, TMC2, TMC6, TMC7, TMC8, TMCO1, TMED5, TMED9, TMEM106A, TMEM117, TMEM127, TMEM131, LDAF1, TMEM167B, TMEM169, TMEM176B, TMEM182, TMEM184C, TMEM192, TMEM208, TMEM233, TMEM234, TMEM255B, TMEM259, TMEM263, TMEM267, TMEM31, TMEM38B, TMEM39A, TMEM40, TMEM41B, TMEM47, TMEM50A, TMEM59, TMEM71, TMEM72-AS1, TMEM79, TMEM86A, TMEM87A, TMEM95, TMF1 (PMID 38568856)
- TMIE, TMOD1, TMPRSS11F, TMPRSS13, TMPRSS9, TMSB4XP8, TNC, TNFRSF12A, TNFRSF9, TNFSF11, TNFSF18, TNIK, TNIP1, TNKS, CNOT12, TNKS2, TNN, TNPO1, TNPO3, TNRC18, TNRC6C, TOB2P1, TOGARAM1, TOLLIP, TOM1, TOM1L1, TOM1L2, TOR1B, TOR4A, TOX2, TOX4, TP53BP2, TP53INP1, TP53INP2, TPBG, TPD52, TPD52L2, TPGS2, TPM4, TPMT, TPO, TPP1, TPPP3, TPRA1, TPRG1L, TPRKB, TPRXL, TPST1, TPT1, TPT1-AS1, TPTEP1, TRAC, TRAF3IP3, TRAF6, TRAK1, TRAK2, TRAM1, TRAPPC10, TRAPPC12, TRAPPC13, TRAPPC14, TRAPPC2B, TRAPPC6B, TRAPPC8, TRBV14, TRBV20OR9-2, TRBV9, TREM1, TREML3P, TREML4, TRHDE, TRIM11, TRIM2, TRIM23, TRIM39, TRIM44, TRIM45, TRIM54, TRIM55, TRIM56, TRIM72, TRIM8, TRIO, TRIP11, TRIP12, TRIP4, TRMO, TRPC5, TRPC5OS, TRPM5, TRPV3, TSC1, TSC2, TSC22D2, TSC22D4, TSG101, TSGA10, TSLP, TSN, TSPAN10, TSPAN7, TSPAN8, TSPAN9, TSPEAR-AS2, TSPYL3, TSPYL1, TSPYL2, TSTD2, TTBK2, TTC1, TTC14, TTC17, TTC6, TTC7B, TTC9, TTLL3, TTLL4, TTLL7, TUBB2B, TUBB4A, TUBE1, TUG1, TULP2, TULP4, TUSC3, TUT7, TVP23A, TVP23B, TVP23C, TXNDC9, TXNL1, TXNL4B, TYMP, TYRP1, UAP1L1, UBALD2, UBAP1, UBB, UBE2B, UBE2D3, UBE2D3-AS1, UBE2J1, UBE2K, UBE2Q2, UBE2Q2P2, UBE2R2, UBE2R2-AS1, UBE2SP2, UBE2W, UBE3A (PMID 38568856)
- UBE3B, UBE4A, UBL3, UBN1, UBN2, UBOX5, UBQLN1, UBQLN2, UBR2, UBR4, UBTD1, UBXN4, UBXN6, UBXN7, UCHL3, UCP1, UFM1, UGDH, UGGT2, UGT2B17, UHMK1, BLTP3A, BLTP3B, ULBP2, ULBP3, ULK1, UMAD1, UPF2, UPK1A-AS1, UPP1, UPRT, USE1, USF2, USP11, USP12, USP16, USP17L2, USP17L7, USP20, USP26, USP30, USP32, USP36, USP38, USP47, USP9X, UST, UTP11, UVRAG, UXT-AS1, VAMP3, VAMP4, VAMP5, VAMP7, VAPB, VASN, VASP, VAT1, VCPIP1, VDAC2, VDAC2P4, VEGFC, VEZT, VIP, VLDLR, VLDLR-AS1, VMA12, VN1R11P, VN1R12P, VN2R19P, VPS11, VPS13B, VPS26A, VPS35L, VPS37A, VPS37B, VPS39, VPS41, VPS45, VPS4B, VPS53, VPS54, VRK3, VSIG10L, VTCN1, VTI1A, VTRNA1-2, VWA5B2, WAC, WAPL, WARS1, WASF2, WASF3-AS1, WASHC2A, WASHC2C, WBP2, WDPCP, WDR1, WDR13, WDR26, WDR37, WDR45, CFAP251, WDR7, DNAI4, WDR97, WEE2-AS1, WFDC3, WHAMM, WIPF2, WIPF3, WIPI1, WIPI2, WNK1, WNK3, WNT2, WNT6, WNT9A, WSB1, WSB2, WTIP, WWC2, WWC3, WWP2, XIRP1, XIST, XKR9, XPC, XPOT, XRN1, YARS1, YIPF1, YIPF2, YIPF3, YIPF4, YIPF5, YIPF6, YIPF7, YKT6, YME1L1, YOD1, YPEL3, YPEL5, YRDC, YTHDC1, YTHDF1, YTHDF3, YWHAB, YWHAG, YY1 (PMID 38568856)
- ZBTB10, ZBTB21, ZBTB34, ZBTB4, ZBTB41, ZBTB43, ZBTB46, ZBTB7A, ZBTB7B, TSLIG1, ZC3H11B, ZC3H18, ZC3H3, ZC3H7A, ZC3HAV1, ZCCHC17, ZCCHC24, ZCCHC4, ZDHHC11B, ZDHHC18, ZDHHC9, ZER1, ZFAND1, ZFAND2A, ZFAND3, ZFAND5, ZFAND6, ZFC3H1, ZFHX3, ZFP37, ZFP90, ZFPL1, ZFPM2, ZFPM2-AS1, ZFR, ZFX, ZFYVE1, ZFYVE26, ZG16B, ZHX2, ZKSCAN1, ZKSCAN4, ZKSCAN5, ZMAT3, ZMAT5, ZMIZ1-AS1, ZMYM2, ZMYM5, ZMYM6, ZMYND8, ZNF10, ZNF100, ZNF117, ZNF12, ZNF136, ZNF140, ZNF143, ZNF16, ZNF160, ZNF165, ZNF181, ZNF185, ZNF189, ZNF2, ZNF204P, ZNF211, ZNF213, ZNF222, ZNF225, ZNF226, ZNF229, ZNF24, ZNF26, ZNF260, ZNF263, ZNF266, ZNF268, ZNF274, ZNF275, ZNF28, ZNF280C, ZNF281, ZNF292, ZNF300, ZNF300P1, ZNF302, ZNF316, ZNF317, ZNF322, ZNF350, ZNF365, ZNF382, ZNF394, ZNF396, ZNF398, ZNF408, ZNF414, ZNF419, ZNF425, ZNF426, ZNF430, ZNF431, ZNF432, ZNF433, ZNF438, ZNF44, ZNF441, ZNF444, ZNF45, ZNF451, ZNF460, ZNF468, ZNF473, ZNF483, ZNF484, ZNF486, ZNF502, ZNF503, ZNF528, ZNF528-AS1, ZNF529-AS1, ZNF530, ZNF554, ZNF562, ZNF568, ZNF569, ZNF570, ZNF579, ZNF585B, ZNF598, ZNF606, ZNF609, ZNF611, ZNF616, ZNF621, ZNF627, ZNF628, ZNF644, ZNF646, ZNF648, ZNF654, ZNF655, ZNF669, ZNF670, ZNF678, ZNF695, ZNF697, ZNF699, ZNF70, ZNF700 (PMID 38568856)
- ZNF701, ZNF703, ZNF707, ZNF711, ZNF718, ZNF721, ZNF736, ZNF746, ZNF75A, ZNF768, ZNF773, ZNF778, ZNF784, ZNF787, ZNF79, ZNF790, ZNF791, ZNF800, ZNF805, ZNF829, ZNF83, ZNF836, ZNF841, ZNF85, ZNF865, ZNF875, ZNF91, ZNF92, ZNF93, ZNFX1, ZNRF3-AS1, ZP4, ZRANB1, ZRANB2, ZRSR2, ZSCAN10, ZSCAN26, ZSCAN31, ZSCAN9, ZSWIM3, ZSWIM6, ZSWIM8, ZSWIM9, ZUP1, ZXDB, ZYX (PMID 38568856)
- AADACP1, ABCA7, ABHD11, ACAP3, ACAT2, ACOT11, ACSS2, ACTB, ACTG1P25, ACTR1A, ADAMTS15, ADAP2, ADH7, ADORA1, ADRA1B, ADRA1D, ADRA2B, ADRM1, AHSA1, AK1, AKR7A3, AKR7L, AKT1, ALDH18A1, ALG1L1P, AMDHD2, AMH, AMOT, ANAPC11, ANAPC15, ANGEL1, ANKRD44, ANKRD54, AP1M1, AP2M1, AP2S1, APCDD1, APLP1, APOL1, APOO, APRT, ARF3, ARF5, ARHGAP25, ARHGAP30, ARHGAP33, ARHGEF9, ARL6IP4, ARMC6, ARRB1, ASAP1-IT2, ASB13, ASIC2, ATAD2, ATAD3B, ATP10B, ATP13A2, ATP1A1, ATP2A3, ATP5MC1P6, ATP5MG, ATP5MJ, ATP5PF, ATP6V0E1, ATP6V1B1, ATP6V1C2, ATRIP, AURKAIP1, AXIN2, B3GNT7, B4GALNT1, B4GAT1, BANF1, BARX2, BCAM, BCAN, BDKRB1, BDKRB2, BMP7, BOP1, BRMS1, C10orf55, C12orf75, C19orf33, C1orf21, C1orf216, C1QBP, C1QL1, C6orf136, CA12, CA2, CACTIN-AS1, CALB1, CALB2, CAMKK1, CARD14, CARD17P, CARHSP1, CARS2, CASP1P2, CASQ2, CASTOR2, CBLN2, CCAR2, CCDC74B, CCDC87, CCM2, CCNE1, CCR7, CCT3, CCT7, CD180, CD320, CD72, CD9, CD99L2, CDC25B, CDH23, CDHR1, CDK2AP1, CEMIP, CEMP1, CENPO, CENPW, CENPX, CEP170B, CEP85, CERNA2, CERS3, CERS4, CFAP45, CHADL, CHCHD1, CHCHD2, CHCHD5, CHMP1A, CHP2, CHPF, CHST14, CHST3, CIAO2A, CIAPIN1, CIDEB, CIITA, CIMIP2A, CISD3, CKB, CLCA2, CLCA4, CLN6 (PMID 34032870)
- CLPB, CLUH, CLVS1, CNOT9, CNP, CNTNAP3B, CNTNAP3C, CNTNAP3P2, COA3, COL18A1, COL5A3, COMMD4, COPRS, COX17, COX6B1, COX6C, COX7B, COX8A, COXFA4, CPNE8, CPSF1, CPT1A, CPT2, CRYZL2P, CSF1, CSPG4, CSPG4P10, CSTF2, CTNNBIP1, CTPS1, CTSB, CTSE, CXCL14, CYB5R2, CYB5R3, DANCR, DAPL1, DCTN3, DDX11, DDX12P, DDX54, DDX60, DEFB1, DENND2B, DGKG, DHCR24, DHFR, DHFRP1, DHRS1, DHRS9, DHX30, DHX9, DIAPH1, DLEU2, DLX3, DLX6, DNAAF5, DNAH7, DNAJC11, DNAJC22, DOCK3, DOCK9-DT, DPF1, DPM3, DPP3, DPYSL2, DSG4, DTYMK, DUS3L, DUSP2, DUSP6, DYNC1I1, DYNC2I2, E2F4, ECHS1, ECM1, EDC4, EDN2, EEFSEC, EEPD1, EFNB1, EFR3B, EFTUD2, EIF4A3, EIF4E2, EIF4G1, EIF5A, EIF5AL1, ELAC2, ELFN2, EMC3-AS1, EML5, EMSLR, ENDOD1, ENDOG, EPN3, EPS8L2, ERFE, ERH, ERI3, ERN2, EVPL, EXOC3L1, EXOSC4, EXT2, EXTL3, FAAP24, FAM43A, RUMY3, SACK1D, FAT2, FBN2, FBP1, FBXL18, FBXO43, FCRL2, FDPS, FDXR, FES, FFAR4, FGF5, FGFR3, FHIP2B, FHOD1, FLNB-AS1, FN3KRP, FOXF2-DT, FOXL1, FOXN1, FOXO1, FOXP4, FOXP4-AS1, FOXRED1, FOXRED2, FTSJ3, FUOM, FURIN, FUT4, FZD8, FZR1, GABBR2, GALNT11, GALNT18, GAS2L1, GAS6, GASAL1, GATA2-AS1, GDPD2, GEMIN4, GINS2 (PMID 34032870)
